Automatic matches of the figure's words to Homo sapiens gene names (unchecked): NDUFA13, SOCS5, MTOR

Caption: Schematic diagram depicting the mechanism by which suppressor of cytokine signaling 5 promotes or inhibits hepatocellular carcinoma cell metastasis via phosphoinositide-3 kinase/Akt/mammalian target of rapamycin pathway-mediated autophagy
Paper: SOCS5 inhibition induces autophagy to impair metastasis in hepatocellular carcinoma cells via the PI3K/Akt/mTOR pathway. Mao Zhang, et al. Cell Death Dis. 2019 Aug;10(8):612. PMC6690952, F7
Pathway figure: Schematic diagram depicting the mechanism by which suppressor of cytokine signaling 5 promotes or inhibits hepatocellular carcinoma cell metastasis via phosphoinositide-3 kinase/Akt/mammalian target of rapamycin pathway-mediated autophagy
